Lncpie1 (MGI:MGI:6456615)
GO-CAM causal activity model. Organism: Mus musculus.

Activities:
1. activity of MGI:6456615 [mutant phenotype: PMID 32461551]
   is causally upstream of or within blastocyst development [mutant phenotype: PMID 32461551]

2. activity of MGI:6456615 [no data found: GO_REF:0000015]
Other statements:
- MGI:6456615 (located in cellular_component) [no data found: GO_REF:0000015]

Gene products: MGI:6456615